Organism: Mycobacterium bovis (strain BCG / Pasteur 1173P2)

Sub-pathway: (S)-malate from isocitrate
Step 2 of 2: Malate synthase G, gene glcB (BCG_1872c), UniProt A1KJP9, EC 2.3.3.9
  glyoxylate + acetyl-CoA + H2O = (S)-malate + CoA + H(+) [RHEA:18181]
  Cofactors: Mg(2+)
  Location: Cytoplasm
  Evidence for the pathway: by sequence model

Pathway: glyoxylate cycle (carbohydrate metabolism) in Mycobacterium bovis (strain BCG / Pasteur 1173P2).
